RHEA:43720: juvenile hormone-III synthase

Enzyme classification: EC 2.1.1.325, juvenile hormone-III synthase
Equation: juvenile hormone III carboxylate + S-adenosyl-L-methionine = juvenile hormone III + S-adenosyl-L-homocysteine
Participants:
- juvenile hormone III carboxylate: CHEBI:83274; formula C15H23O3, charge -1; SMILES C/C(=C\C(=O)[O-])CC/C=C(\C)CC[C@H]1OC1(C)C
- S-adenosyl-L-methionine [S-adenosyl-L-methionine zwitterion]: CHEBI:59789; formula C15H23N6O5S, charge 1; SMILES C[S+](CC[C@H]([NH3+])C(=O)[O-])C[C@H]1O[C@@H](n2cnc3c(N)ncnc32)[C@H](O)[C@@H]1O
- juvenile hormone III: CHEBI:27493; formula C16H26O3, charge 0; SMILES COC(=O)/C=C(\C)CC/C=C(\C)CC[C@H]1OC1(C)C
- S-adenosyl-L-homocysteine [S-adenosyl-L-homocysteine zwitterion]: CHEBI:57856; formula C14H20N6O5S, charge 0; SMILES Nc1ncnc2c1ncn2[C@@H]1O[C@H](CSCC[C@H]([NH3+])C(=O)[O-])[C@@H](O)[C@H]1O
Reaction SMILES (left to right): C/C(=C\C(=O)[O-])CC/C=C(\C)CC[C@H]1OC1(C)C.C[S+](CC[C@H]([NH3+])C(=O)[O-])C[C@H]1O[C@@H](N2C=NC3=C2N=CN=C3N)[C@H](O)[C@@H]1O>>COC(=O)/C=C(\C)CC/C=C(\C)CC[C@H]1OC1(C)C.NC1=NC=NC2=C1N=CN2[C@@H]1O[C@H](CSCC[C@H]([NH3+])C(=O)[O-])[C@@H](O)[C@H]1O
Status: approved, chemically balanced.
Gene Ontology function: GO:0019010 farnesoic acid O-methyltransferase activity
Cross-references: MetaCyc RXN-11771; KEGG R08151

Enzymes curated in Swiss-Prot (3 proteins, 3 organisms):
- Arabidopsis thaliana (Mouse-ear cress): FAMT, Farnesoic acid carboxyl-O-methyltransferase (Q9FYC4; experimental; PMID:16165084)
- Bombyx mori (Silk moth): JHAMT, Juvenile hormone acid O-methyltransferase (Q767F1; experimental; PMID:14530389)
- Drosophila melanogaster (Fruit fly): jhamt, Juvenile hormone acid O-methyltransferase (Q9VJK8; experimental; PMID:18549957)

Literature: PMID:21195763, PMID:14530389, PMID:18549957
